MNXR206344: reaction in the MetaNetX namespace

Reaction: Phytoceramide [side 1] = Phytoceramide [side 2]
Mass and charge balanced. Transport between compartments.
Compounds:
- Phytoceramide (MNXM1564067; vmhM:phcrm_hs), C19H38NO4*, charge 0, SMILES [*]C(=O)NC(CO)[C@H](O)C(O)CCCCCCCCCCCCCC

The same reaction in each source database:
- VMH PHCRMter: Phytoceramide [cytosol] => Phytoceramide [endoplasmic reticulum]
- VMH PHCRMtg: Phytoceramide [cytosol] => Phytoceramide [Golgi]
